Transport in Escherichia coli str. K-12 substr. MG1655
Subsystem of iAF1260b, a genome-scale metabolic model of Escherichia coli str. K-12 substr. MG1655. It holds 2 reactions and 2 genes.
The model file names no subsystems; reactions are grouped by the subsystem or pathway that their identifiers have in BiGG, VMH, KEGG or MetaCyc, so a group may be only a fragment of its pathway.

1. DsbA protein reoxidation reaction (aerobic)
   Periplasmic protein disulfide isomerase I (reduced) [periplasm] + Ubiquinone-8 [cytosol] => Periplasmic protein disulfide isomerase I (oxidized) [periplasm] + Ubiquinol-8 [cytosol]
   Genes: dsbA [b3860] and dsbB [b1185]
   MetaNetX MNXR97791

2. DsbA protein reoxidation reaction (anaerobic)
   Periplasmic protein disulfide isomerase I (reduced) [periplasm] + Menaquinone 8 [cytosol] => Periplasmic protein disulfide isomerase I (oxidized) [periplasm] + Menaquinol 8 [cytosol]
   Genes: dsbA [b3860] and dsbB [b1185]
   MetaNetX MNXR97792

Genes: dsbA, dsbB